Kinetic measurements of one enzymatic reaction
Homo sapiens: ubiquitinyl hydrolase 1 (EC 3.4.19.12), UCHL1 (P09936). Source: Substrate Recognition and Catalysis by UCH-L1 (PMID 17144664).
  forward direction; rate law Michaelis-Menten; pH 7.6, 25 °C; kcat 0.0005 s^-1, concentration(unknown compound) 1e-09 to 1e-06 M, kcat/Km(Ubiquitin fused C-terminal to tryptophan-alanine) 1000 M^-1 s^-1, Km(Ubiquitin fused C-terminal to tryptophan-alanine) 4.5e-07 M
Homo sapiens: ubiquitinyl hydrolase 1 (EC 3.4.19.12), UCHL3 (P15374). Source: Substrate Recognition and Catalysis by UCH-L1 (PMID 17144664).
  forward direction; rate law Michaelis-Menten; pH 7.6, 25 °C; Km(Ubiquitin fused C-terminal to tryptophan-alanine) 7.8e-07 M, concentration(unknown compound) 2e-12 to 2e-09 M, kcat/Km(Ubiquitin fused C-terminal to tryptophan-alanine) 3.04e+06 M^-1 s^-1, kcat 2.4 s^-1

Reaction: H2O + Ubiquitin fused C-terminal to tryptophan-alanine <-> Ubiquitin + Trp-Ala (SABIO-RK)
MetaNetX Reaction: MNXR131885